Receptor: Pcdhga1
Organism: Mus musculus

Ligands in cell-cell communication lists:
- Pcdhga1: listed by CellChatDB v2, ConnectomeDB2025; PCDH signalling; cell-cell contact; PMID 35253643, 32694982, 25171406